Organism: Escherichia coli O8 (strain IAI1)

Member: Galactokinase, gene galK (ECIAI1_0725), UniProt B7M6C0, EC 2.7.1.6
  alpha-D-galactose + ATP = alpha-D-galactose 1-phosphate + ADP + H(+) [RHEA:13553]
  Location: Cytoplasm
  Function: Catalyzes the transfer of the gamma-phosphate of ATP to D-galactose to form alpha-D-galactose-1-phosphate (Gal-1-P).
  Evidence for the pathway: by sequence model

Pathway: galactose metabolism (carbohydrate metabolism) in Escherichia coli O8 (strain IAI1).
